Caption: Proposed coumarins biosynthetic pathway. The proposed coumarins biosynthetic pathway comprises three phases: simple coumarins, simple coumarins to complex coumarins, and complex coumarins such as pyranocoumarins and furanocoumarins. Each phase was marked in different colors. Abbreviation: PAL, phenylalanine ammonia lyase; C4H, cinnamate 4-hydroxylase; 4CL, 4-coumarate: coenzyme A ligase; C2′H, p-coumaroyl CoA 2′-hydroxylase; F6′H, feruloyl CoA 6′-hydroxylase; 6 PT, umbelliferone 6-prenyltransferase; 8 PT, umbelliferone 8-prenyltransferase; DC, demethylsuberosin cyclase; OC, osthenol cyclase. Multiple arrows represent multiple known or unknown steps
Paper: The chromosome-scale assembly of the Notopterygium incisum genome provides insight into the structural diversity of coumarins. Qien Li, et al. Acta Pharm Sin B. 2024 Apr 10;14(8):NA. PMC11365381, F1
Pathway figure: Chromosome-scale assembly of the Notopterygium incisum genome provides insight into the structural diversity of coumarins
